Perylene
Homo sapiens, Comparative Toxicogenomics Database, MeSH D010569

Perylene results in decreased expression of mRNA:
- CXCL8 (PMID 23724284)
